Curated chemical-gene interactions, Comparative Toxicogenomics Database
Organism: Mus musculus

Interactions in context:
- the compound inhibits the reaction [IDH2 protein mutant form results in increased expression of ACACA mRNA] (PMID 27469509)
- the compound inhibits the reaction [IDH2 protein mutant form results in increased expression of ACTA1 mRNA] (PMID 27469509)
- the compound inhibits the reaction [IDH2 protein mutant form results in decreased expression of AQP4 mRNA] (PMID 27469509)
- the compound inhibits the reaction [IDH2 protein mutant form results in decreased expression of AS3MT mRNA] (PMID 27469509)
- the compound inhibits the reaction [IDH2 protein mutant form results in decreased expression of ASB5 mRNA] (PMID 27469509)
- the compound inhibits the reaction [IDH2 protein mutant form results in increased expression of CAMK2B mRNA] (PMID 27469509)
- the compound inhibits the reaction [IDH2 protein mutant form results in increased expression of CAR3 mRNA] (PMID 27469509)
- the compound inhibits the reaction [IDH2 protein mutant form results in increased expression of CCN5 mRNA] (PMID 27469509)
- the compound inhibits the reaction [IDH2 protein mutant form results in increased expression of CDH4 mRNA] (PMID 27469509)
- the compound inhibits the reaction [IDH2 protein mutant form results in decreased expression of CENPF mRNA] (PMID 27469509)
- the compound inhibits the reaction [IDH2 protein mutant form results in decreased expression of CHRM2 mRNA] (PMID 27469509)
- the compound inhibits the reaction [IDH2 protein mutant form results in decreased expression of CLU mRNA] (PMID 27469509)
- the compound inhibits the reaction [IDH2 protein mutant form results in decreased expression of CNTN2 mRNA] (PMID 27469509)
- the compound inhibits the reaction [IDH2 protein mutant form results in decreased expression of DBH mRNA] (PMID 27469509)
- the compound inhibits the reaction [IDH2 protein mutant form results in decreased expression of DOC2G mRNA] (PMID 27469509)
- the compound inhibits the reaction [IDH2 protein mutant form results in increased expression of EPHB2 mRNA] (PMID 27469509)
- the compound inhibits the reaction [IDH2 protein mutant form results in decreased expression of FGF16 mRNA] (PMID 27469509)
- the compound inhibits the reaction [IDH2 protein mutant form results in increased expression of GDPD3 mRNA] (PMID 27469509)
- the compound inhibits the reaction [IDH2 protein mutant form results in decreased expression of GNMT mRNA] (PMID 27469509)
- the compound inhibits the reaction [IDH2 protein mutant form results in increased expression of GSTA1 mRNA] (PMID 27469509)
- the compound inhibits the reaction [IDH2 protein mutant form results in increased expression of GSTA2 mRNA] (PMID 27469509)
- the compound inhibits the reaction [IDH2 protein mutant form results in decreased expression of GSTK1 mRNA] (PMID 27469509)
- the compound inhibits the reaction [IDH2 protein mutant form results in increased expression of HDDC3 mRNA] (PMID 27469509)
- the compound inhibits the reaction [IDH2 protein mutant form results in decreased expression of HK1 mRNA] (PMID 27469509)
- the compound inhibits the reaction [IDH2 protein mutant form results in decreased expression of HOPX mRNA] (PMID 27469509)
- the compound inhibits the reaction [IDH2 protein mutant form results in increased expression of HSPA1A mRNA] (PMID 27469509)
- the compound inhibits the reaction [IDH2 protein mutant form results in increased expression of HSPA1B mRNA] (PMID 27469509)
- the compound inhibits the reaction [IDH2 protein mutant form results in decreased abundance of Alanine] (PMID 27469509)
- the compound inhibits the reaction [IDH2 protein mutant form results in decreased abundance of Argininosuccinic Acid] (PMID 27469509)
- the compound inhibits the reaction [IDH2 protein mutant form results in decreased abundance of malic acid] (PMID 27469509)
- the compound inhibits the reaction [IDH2 protein mutant form results in decreased expression of IRX5 mRNA] (PMID 27469509)
- the compound inhibits the reaction [IDH2 protein mutant form results in decreased expression of KBTBD13 mRNA] (PMID 27469509)
- the compound inhibits the reaction [IDH2 protein mutant form results in decreased expression of KCNE1 mRNA] (PMID 27469509)
- the compound inhibits the reaction [IDH2 protein mutant form results in decreased expression of LAMB3 mRNA] (PMID 27469509)
- the compound inhibits the reaction [IDH2 protein mutant form results in decreased expression of LGI1 mRNA] (PMID 27469509)
- the compound inhibits the reaction [IDH2 protein mutant form results in decreased expression of MTR mRNA] (PMID 27469509)
- the compound inhibits the reaction [IDH2 protein mutant form results in decreased expression of NAPRT mRNA] (PMID 27469509)
- the compound inhibits the reaction [IDH2 protein mutant form results in decreased expression of RANGRF mRNA] (PMID 27469509)
- the compound inhibits the reaction [IDH2 protein mutant form results in decreased expression of RPL3L mRNA] (PMID 27469509)
- the compound inhibits the reaction [IDH2 protein mutant form results in decreased expression of SEC31B mRNA] (PMID 27469509)
- the compound inhibits the reaction [IDH2 protein mutant form results in decreased expression of SLC17A7 mRNA] (PMID 27469509)
- the compound inhibits the reaction [IDH2 protein mutant form results in decreased expression of SLC38A4 mRNA] (PMID 27469509)
- the compound inhibits the reaction [IDH2 protein mutant form results in decreased expression of SLC47A1 mRNA] (PMID 27469509)
- the compound inhibits the reaction [IDH2 protein mutant form results in decreased expression of SLC7A1 mRNA] (PMID 27469509)
- the compound inhibits the reaction [IDH2 protein mutant form results in decreased expression of THBS4 mRNA] (PMID 27469509)
- the compound inhibits the reaction [IDH2 protein mutant form results in decreased expression of TMOD4 mRNA] (PMID 27469509)
- the compound inhibits the reaction [IDH2 protein mutant form results in decreased expression of WFIKKN2 mRNA] (PMID 27469509)
- the compound inhibits the reaction [IDH2 protein mutant form results in increased abundance of 2'-deoxyguanosine 5'-phosphate] (PMID 27469509)
- the compound inhibits the reaction [IDH2 protein mutant form results in increased abundance of 3-dehydrocarnitine] (PMID 27469509)
- the compound inhibits the reaction [IDH2 protein mutant form results in increased abundance of 3-phosphoglycerate] (PMID 27469509)
- the compound inhibits the reaction [IDH2 protein mutant form results in increased abundance of 5'-methylthioadenosine] (PMID 27469509)
- the compound inhibits the reaction [IDH2 protein mutant form results in increased abundance of 6-phosphogluconic acid] (PMID 27469509)
- the compound inhibits the reaction [IDH2 protein mutant form results in increased abundance of Acetylcarnitine] (PMID 27469509)
- the compound inhibits the reaction [IDH2 protein mutant form results in increased abundance of Aconitic Acid] (PMID 27469509)
- the compound inhibits the reaction [IDH2 protein mutant form results in increased abundance of Adenosine] (PMID 27469509)
- the compound inhibits the reaction [IDH2 protein mutant form results in increased abundance of Adenosine Diphosphate] (PMID 27469509)
- the compound inhibits the reaction [IDH2 protein mutant form results in increased abundance of alpha-glycerophosphoric acid] (PMID 27469509)
- the compound inhibits the reaction [IDH2 protein mutant form results in increased abundance of alpha-hydroxyglutarate] (PMID 27469509)
- the compound inhibits the reaction [IDH2 protein mutant form results in increased abundance of Betaine] (PMID 27469509)
- the compound inhibits the reaction [IDH2 protein mutant form results in increased abundance of butyrylcarnitine] (PMID 27469509)
- the compound inhibits the reaction [IDH2 protein mutant form results in increased abundance of Carnitine] (PMID 27469509)
- the compound inhibits the reaction [IDH2 protein mutant form results in increased abundance of Creatinine] (PMID 27469509)
- the compound inhibits the reaction [IDH2 protein mutant form results in increased abundance of Cyclic AMP] (PMID 27469509)
- the compound inhibits the reaction [IDH2 protein mutant form results in increased abundance of Cytidine] (PMID 27469509)
- the compound inhibits the reaction [IDH2 protein mutant form results in increased abundance of Deoxycytidine Monophosphate] (PMID 27469509)
- the compound inhibits the reaction [IDH2 protein mutant form results in increased abundance of Dihydroxyacetone Phosphate] (PMID 27469509)
- the compound inhibits the reaction [IDH2 protein mutant form results in increased abundance of erythrose 4-phosphate] (PMID 27469509)
- the compound inhibits the reaction [IDH2 protein mutant form results in increased abundance of Flavin Mononucleotide] (PMID 27469509)
- the compound inhibits the reaction [IDH2 protein mutant form results in increased abundance of fructose-1,6-diphosphate] (PMID 27469509)
- the compound inhibits the reaction [IDH2 protein mutant form results in increased abundance of gamma-butyrobetaine] (PMID 27469509)
- the compound inhibits the reaction [IDH2 protein mutant form results in increased abundance of glucosamine 6-phosphate] (PMID 27469509)
- the compound inhibits the reaction [IDH2 protein mutant form results in increased abundance of glucose-1-phosphate] (PMID 27469509)
- the compound inhibits the reaction [IDH2 protein mutant form results in increased abundance of Glutathione] (PMID 27469509)
- the compound inhibits the reaction [IDH2 protein mutant form results in increased abundance of glyceric acid] (PMID 27469509)
- the compound inhibits the reaction [IDH2 protein mutant form results in increased abundance of Guanine] (PMID 27469509)
- the compound inhibits the reaction [IDH2 protein mutant form results in increased abundance of guanosine diphosphate glucose] (PMID 27469509)
- the compound inhibits the reaction [IDH2 protein mutant form results in increased abundance of Lactic Acid] (PMID 27469509)
- the compound inhibits the reaction [IDH2 protein mutant form results in increased abundance of NAD] (PMID 27469509)
- the compound inhibits the reaction [IDH2 protein mutant form results in increased abundance of NAD metabolite] (PMID 27469509)
- the compound inhibits the reaction [IDH2 protein mutant form results in increased abundance of NADP] (PMID 27469509)
- the compound inhibits the reaction [IDH2 protein mutant form results in increased abundance of N-methylnicotinamide] (PMID 27469509)
- the compound inhibits the reaction [IDH2 protein mutant form results in increased abundance of Pantothenic Acid] (PMID 27469509)
- the compound inhibits the reaction [IDH2 protein mutant form results in increased abundance of Pyruvic Acid] (PMID 27469509)
- the compound inhibits the reaction [IDH2 protein mutant form results in increased abundance of sedoheptulose 1,7-bisphosphate] (PMID 27469509)
- the compound inhibits the reaction [IDH2 protein mutant form results in increased abundance of Spermine] (PMID 27469509)
- the compound inhibits the reaction [IDH2 protein mutant form results in increased abundance of Taurine] (PMID 27469509)
- the compound inhibits the reaction [IDH2 protein mutant form results in increased abundance of Thymidine Monophosphate] (PMID 27469509)
- the compound inhibits the reaction [IDH2 protein mutant form results in increased abundance of Uridine] (PMID 27469509)
- the compound inhibits the reaction [IDH2 protein mutant form results in increased abundance of Uridine Diphosphate] (PMID 27469509)
- the compound inhibits the reaction [IDH2 protein mutant form results in increased abundance of Uridine Diphosphate N-Acetylglucosamine] (PMID 27469509)
- the compound inhibits the reaction [IDH2 protein mutant form results in increased expression of MET mRNA] (PMID 27469509)
- the compound inhibits the reaction [IDH2 protein mutant form results in increased expression of MTTP mRNA] (PMID 27469509)
- the compound inhibits the reaction [IDH2 protein mutant form results in increased expression of MYH4 mRNA] (PMID 27469509)
- the compound inhibits the reaction [IDH2 protein mutant form results in increased expression of NMRK2 mRNA] (PMID 27469509)
- the compound inhibits the reaction [IDH2 protein mutant form results in increased expression of PDE3B mRNA] (PMID 27469509)
- the compound inhibits the reaction [IDH2 protein mutant form results in increased expression of SIX1 mRNA] (PMID 27469509)
- the compound inhibits the reaction [IDH2 protein mutant form results in increased expression of SNTB1 mRNA] (PMID 27469509)
- the compound inhibits the reaction [IDH2 protein mutant form results in increased expression of TNNC2 mRNA] (PMID 27469509)

Compound: Triazines (MeSH D014227)
